Relations of Homo sapiens SNORD115-20 in Comparative Toxicogenomics Database, through Pathway Commons

SNORD115-20 is affected by cadmium atom [PMID 24376830].